MNXR108815: GDPmannose:chitobiosyldiphosphodolichol alpha-D-mannosyltransferase

Reaction: GDP + H(+) + alpha-D-Mannosylchitobiosyldiphosphodolichol = GDP-alpha-D-mannose + N,N'-diacetylchitobiosyldiphosphodolichol
Mass and charge balanced.
EC numbers: 2.4.1.-

The same reaction in each source database:
- KEGG R04331 (GDPmannose:chitobiosyldiphosphodolichol alpha-D-mannosyltransferase): GDP-mannose + N,N'-Diacetylchitobiosyldiphosphodolichol <=> GDP + alpha-D-Mannosylchitobiosyldiphosphodolichol
